Ortholog: SWI/SNF-related matrix-associated actin-dependent regulator of chromatin subfamily A containing DEAD/H box 1
KEGG ortholog K14439
Symbol: SMARCAD1
EC: 5.6.2.-

[Pathways]
- Signaling pathways regulating pluripotency of stem cells (map04550)

[Diseases]
- Adermatoglyphia (H02295)
- Basan syndrome (H02296)
- Huriez syndrome (H02915)

[Functional classification]
- KEGG Orthology (KO) > Brite Hierarchies > Protein families: genetic information processing > Chromosome and associated proteins
- Chromosome and associated proteins > Eukaryotic type > Chromatin remodeling factors > Other chromatin remodeling factors

[Genes in model organisms]
- Homo sapiens (human): SMARCAD1
- Mus musculus (house mouse): Smarcad1
- Drosophila melanogaster (fruit fly): Etl1
- Caenorhabditis elegans (nematode): smrd-1
- Saccharomyces cerevisiae (budding yeast): FUN30
- Arabidopsis thaliana (thale cress): ETL1
- Rattus norvegicus (rat): Smarcad1
- Schizosaccharomyces pombe (fission yeast): fft2, fft3, fft1
- Oryza sativa japonica (Japanese rice): 9270561

[References]
- Adra CN et al. SMARCAD1, a novel human helicase family-defining member associated with genetic instability: cloning, expression, and mapping to 4q22-q23, a band rich in breakpoints and deletion mutants involved in several human diseases. Genomics 69:162-73 (2000) doi:10.1006/geno.2000.6281
- Okazaki N et al. The novel protein complex with SMARCAD1/KIAA1122 binds to the vicinity of TSS. J Mol Biol 382:257-65 (2008) doi:10.1016/j.jmb.2008.07.031
- Costelloe T et al. The yeast Fun30 and human SMARCAD1 chromatin remodellers promote DNA end resection. Nature 489:581-4 (2012) doi:10.1038/nature11353
